Reactions and enzymes of one metabolic pathway
- homoserine dehydrogenase (EC 1.1.1.3) [Saccharomyces cerevisiae S288C HOM6; Escherichia coli K-12 thrA, metL; Arabidopsis thaliana AKHSDH1, AKHSDH2; Bacillus subtilis subsp. subtilis str. 168 hom]: L-homoserine + NADP+ = L-aspartate 4-semialdehyde + NADPH + H+
   note: NAD+ (see R01773); natural substrates
   ids: KEGG R01775; MetaCyc HOMOSERDEHYDROG-RXN; SABIO-RK 1868; BRENDA BR26051
- homoserine dehydrogenase (EC 1.1.1.3) [Saccharomyces cerevisiae S288C HOM6; Escherichia coli K-12 thrA, metL; Arabidopsis thaliana AKHSDH1, AKHSDH2; Bacillus subtilis subsp. subtilis str. 168 hom]: L-homoserine + NAD+ = L-aspartate 4-semialdehyde + NADH + H+
   note: NADP+ (see R01775); natural substrates
   ids: KEGG R01773; MetaCyc HOMOSERDEHYDROG-RXN_WOP; BRENDA BR26051_WOP
- aspartate kinase (EC 2.7.2.4) [Saccharomyces cerevisiae S288C HOM3; Escherichia coli K-12 thrA, metL, lysC; Arabidopsis thaliana AK1, AK2, AK3, AKHSDH1, AKHSDH2; Bacillus subtilis subsp. subtilis str. 168 dapG, lysC, yclM]: ATP + L-aspartate = ADP + 4-phospho-L-aspartate
   note: natural substrates
   ids: KEGG R00480; MetaCyc ASPARTATEKIN-RXN; SABIO-RK 912; BRENDA BR47827
- aspartate-semialdehyde dehydrogenase (EC 1.2.1.11) [Saccharomyces cerevisiae S288C HOM2; Escherichia coli K-12 asd; Bacillus subtilis subsp. subtilis str. 168 asd]: L-aspartate 4-semialdehyde + phosphate + NADP+ = L-4-aspartyl phosphate + NADPH + H+
   note: natural substrates
   ids: KEGG R02291; MetaCyc ASPARTATE-SEMIALDEHYDE-DEHYDROGENASE-RXN; SABIO-RK 2255; BRENDA BR36772
Gene names in square brackets are Swiss-Prot proteins with that EC number.

Pathway: L-homoserine biosynthesis (MetaCyc pathway; reactions matched in BKMS-react)